Prdx1: innate immunity interactions
Curated in InnateDB. Organism: Mus musculus.

- Eed physically associates with Prdx1 (physical association). coimmunoprecipitation, stem cell, embryo, PMID 24457600